Relations of Homo sapiens AATBC in Comparative Toxicogenomics Database, through Pathway Commons

AATBC is affected by 4,4'-sulfonyldiphenol [PMID 30616060]; BKM120 [PMID 36139627]; S-(1,2-dichlorovinyl)-L-cysteine [PMID 35811015]; avobenzone [PMID 31016361]; benzo[a]pyrene [PMID 27901495, 32234424]; cisplatin [PMID 27392435]; lipopolysaccharide [PMID 35811015]; nickel atom [PMID 24768652]; sotorasib [PMID 36139627]; trametinib [PMID 36139627]; valproic acid [PMID 29154799].